Relations of Homo sapiens GFPT1 in Recon X, through Pathway Commons
The pairs below are inferred automatically from reactions and complexes. Any citations are for those, not for the pair itself.

GFPT1 catalyses a step that follows the step catalysed by ACSS1 [PMID 1460020, 7061426, 7150652, 8717435, 10198162, 11842094 and 1 more]; ACSS2 [PMID 1460020, 7061426, 7150652, 8717435, 10198162, 11842094 and 1 more]; ACSS3 [PMID 1460020, 7061426, 7150652, 8717435, 10198162, 11842094 and 1 more]; FBP2 [PMID 1460020, 9382095, 9678974, 10198162, 11842094, 21310273]; GLUL [PMID 1460020, 8551033, 9359847, 10198162, 11842094, 16267323 and 2 more]; GNPDA1 [PMID 1460020, 9438414, 9714720, 10198162, 11842094, 12616532 and 2 more]; GNPDA2 [PMID 1460020, 9438414, 9714720, 10198162, 11842094, 12616532 and 2 more]; GPI [PMID 819039, 1460020, 2241164, 8530082, 10198162, 11842094 and 1 more]; HACD1 [PMID 1460020, 8602861, 8661012, 10198162, 10395894, 10721716 and 2 more]; HACD2 [PMID 1460020, 8602861, 8661012, 10198162, 10395894, 10721716 and 2 more]; HK1 [PMID 1460020, 10198162, 11842094]; HK2 [PMID 1460020, 10198162, 11842094]; HK3 [PMID 1460020, 10198162, 11842094]; HKDC1 [PMID 1460020, 10198162, 11842094]; LGSN [PMID 1460020, 10198162, 11842094]; MPI [PMID 1460020, 10198162, 11842094]; PFKFB1 [PMID 1460020, 7574501, 8119488, 10198162, 10329961, 11029283 and 8 more]; PFKFB2 [PMID 1460020, 10198162, 11069105, 11842094]; PFKFB3 [PMID 1460020, 10198162, 11842094, 17499765]; PFKFB4 [PMID 1460020, 8830046, 10198162, 11842094]; SLC1A5 [PMID 1460020, 8702519, 10198162, 10698697, 11842094, 14530974 and 1 more]; SLC25A19 [PMID 1460020, 9829974, 10198162, 11311135, 11742806, 11842094 and 2 more]; SLC38A1 [PMID 1460020, 10198162, 10747860, 10891391, 10930503, 11325958 and 3 more]; SLC38A2 [PMID 1460020, 10198162, 10747860, 10891391, 10930503, 11325958 and 6 more]; SLC38A3 [PMID 1460020, 10198162, 10823827, 11842094, 12845534].
GFPT1 catalyses a step that follows the step catalysed by SLC38A4 [PMID 1460020, 10198162, 10747860, 10891391, 10930503, 11325958 and 3 more]; SLC38A5 [PMID 1460020, 10198162, 10823827, 11842094, 12845534]; SLC3A2 [PMID 1460020, 10198162, 10734121, 10863037, 11546643, 11842094 and 2 more]; SLC6A14 [PMID 1460020, 10198162, 10747860, 10891391, 10930503, 11325958 and 4 more]; SLC7A10 [PMID 1460020, 10198162, 10734121, 10863037, 11842094, 14770310]; SLC7A5 [PMID 1460020, 10198162, 11842094, 14770309, 14770310]; SLC7A6 [PMID 1460020, 10198162, 11546643, 11842094, 14770309, 14770310 and 1 more]; SLC7A7 [PMID 1460020, 10198162, 11546643, 11842094, 18195088]; TALDO1 [PMID 1460020, 8300619, 10198162, 10869557, 11283793, 11842094 and 1 more]; TKT [PMID 1460020, 8419340, 9357955, 10198162, 11842094, 21310273]; TKTL2 [PMID 1460020, 10198162, 11842094].
GFPT1 catalyses a step that precedes the step catalysed by BCAT1 [PMID 1460020, 6933702, 9165094, 10198162, 11842094]; FPGS [PMID 1409616, 1460020, 8662720, 10198162, 10777604, 11842094 and 1 more]; GAD1 [PMID 1460020, 1924293, 8088791, 10198162, 10673368, 11842094 and 4 more]; GAD2 [PMID 1460020, 1924293, 8088791, 10198162, 10673368, 11842094 and 4 more]; GCLC [PMID 1460020, 7826375, 9675072, 10198162, 10515893, 10733484 and 4 more]; GCLM [PMID 1460020, 7826375, 9675072, 10198162, 10515893, 10733484 and 4 more]; GLUL [PMID 1460020, 8551033, 9359847, 10198162, 11842094, 16267323 and 3 more]; GNPDA1 [PMID 1460020, 9438414, 9714720, 10198162, 11842094, 12616532 and 2 more]; GNPDA2 [PMID 1460020, 9438414, 9714720, 10198162, 11842094, 12616532 and 2 more]; GNPNAT1 [PMID 1460020, 10198162, 11842094, 18675810, 21310273]; GOT1 [PMID 1460020, 2225456, 3346220, 6930651, 7113743, 7460273 and 4 more]; GPT [PMID 1460020, 1931970, 9119391, 10198162, 11842094, 11863375 and 1 more]; GPT2 [PMID 1460020, 10198162, 11842094, 11863375]; HIBCH [PMID 1460020, 1968061, 10198162, 11842094]; KYAT1 [PMID 1460020, 8908429, 10198162, 10559215, 10756023, 11842094]; LGSN [PMID 1460020, 10198162, 11842094]; NME1 [PMID 1460020, 1968061, 3511062, 10198162, 11842094]; NME1-NME2 [PMID 1460020, 1968061, 3511062, 10198162, 11842094]; NME2 [PMID 1460020, 1968061, 3511062, 10198162, 11842094]; NME3 [PMID 1460020, 1968061, 3511062, 10198162, 11842094]; NME4 [PMID 1460020, 1968061, 3511062, 10198162, 11842094]; NME5 [PMID 1460020, 1968061, 3511062, 10198162, 11842094]; NME6 [PMID 1460020, 1968061, 3511062, 10198162, 11842094]; NME7 [PMID 1460020, 1968061, 3511062, 10198162, 11842094]; PKLR [PMID 1460020, 1968061, 3511062, 10198162, 11842094].
GFPT1 catalyses a step that precedes the step catalysed by PKM [PMID 1460020, 1968061, 3511062, 10198162, 11842094]; PSAT1 [PMID 1460020, 10198162, 11842094, 12633500, 21310273]; SLC17A6 [PMID 1460020, 8632143, 10198162, 11432869, 11698620, 11842094 and 4 more]; SLC17A7 [PMID 1460020, 8632143, 10198162, 11001057, 11432869, 11698620 and 6 more]; SLC17A8 [PMID 1460020, 8632143, 10198162, 11432869, 11698620, 11842094 and 5 more]; SLC25A12 [PMID 1460020, 10198162, 10369257, 10642534, 11566871, 11842094 and 7 more]; SLC25A13 [PMID 1460020, 10198162, 10369257, 10642534, 11566871, 11842094 and 7 more]; SLC25A18 [PMID 1460020, 10198162, 11842094, 11897791, 14598172, 15592994 and 2 more]; SLC25A22 [PMID 1460020, 10198162, 11842094, 11897791, 14598172, 15592994 and 2 more]; SLC3A2 [PMID 1460020, 7358676, 10198162, 11417227, 11842094, 14770310 and 2 more]; SLC7A11 [PMID 1460020, 7358676, 10198162, 11417227, 11842094, 14770310 and 2 more].
GFPT1 controls consumption of D-fructose 6-phosphate(2-) [PMID 1460020, 10198162, 11842094]; L-glutamine [PMID 1460020, 10198162, 11842094].
GFPT1 controls production of D-glucosamine 6-phosphate [PMID 1460020, 10198162, 11842094]; L-glutamate(1-) [PMID 1460020, 10198162, 11842094, 21310273].